monoterpenyl-diphosphate pyrophosphohydrolase
KEGG reaction R03016

Equation
Monoterpenyl diphosphate + H2O <=> Monoterpenol + Diphosphate

Compounds
H2O (C00001, H2O)
Diphosphate (C00013, H4P2O7)
Monoterpenol (C00863, HOR)
Monoterpenyl diphosphate (C03517, H3P2O7R)

Substrate-product pairs
Monoterpenol / Monoterpenyl diphosphate (RC00338)

Enzymes
monoterpenyl-diphosphatase (EC 3.1.7.3)

Comment
general reaction (see R08396 and R08529)
